unm_te374b (ZFIN:ZDB-GENE-070117-175)
Organism: Danio rerio
Type: Gene Ontology causal activity model

Annotated activities:
- ZDB-GENE-070117-175 acts causally upstream of or within developmental pigmentation [PMID 9007256]